CMP-3-deoxy-D-manno-octulosonate biosynthesis in Burkholderia orbicola (strain MC0-3)

Class: Nucleotide-sugar biosynthesis

Sub-pathway: CMP-3-deoxy-D-manno-octulosonate from 3-deoxy-D-manno-octulosonate and CTP
Step 1 of 1: 3-deoxy-manno-octulosonate cytidylyltransferase, gene kdsB (Bcenmc03_2571), UniProt B1JXF7, EC 2.7.7.38
  3-deoxy-alpha-D-manno-oct-2-ulosonate + CTP = CMP-3-deoxy-beta-D-manno-octulosonate + diphosphate [RHEA:23448]
  Location: Cytoplasm
  Evidence for the pathway: by sequence model
